Pathway figure: Sites of cellular PPi formation and details of galactose metabolism
Paper: PPA1 Deficiency Causes a Deranged Galactose Metabolism Recognizable in Neonatal Screening. Melanie T. Achleitner, et al. Metabolites. 2023 Nov;13(11). PMC10673274, F1
Automatic matches of the figure's words to Homo sapiens gene names (unchecked): PPA1, PPA2, GALM, UGP2, GALE, GALT

Caption: Sites of cellular PPi formation and details of galactose metabolism. (a) The majority of PPi is produced through four pathways: DNA, RNA, protein and phospholipid synthesis. Many more pathways contribute to the PPi concentration in the cell. PPi is hydrolyzed by differently localized PPA (PPA1/PPA2) to two molecules of Pi. (b) UDP-glucose is produced out of glucose-1-phosphate, which produces PPi. UDP-glucose is necessary for the breakdown of galactose, which is further metabolized in glycolysis. Abbreviations: UTP, uridine diphosphate; PPi, pyrophosphate; PPA, pyrophosphatases; Pi, orthophosphate. This figure was created with BioRender.com
